BioModels BIOMD0000000513: Kerkhoven2013 - Glycolysis in T.brucei - MODEL A

Organism: Trypanosoma brucei
Publication: PMID 24339766
Annotated as: GO:0006096

Kerkhoven2013 - Glycolysis in T.brucei - MODEL A
There are six models (Model A, B, C, C-fruc, D, D-fruc) described in the paper. Model A ( BIOMD0000000513 ) is the model developed originally by Achar et al. (2012) ( BIOMD0000000428 ), which describes glycolysis in T.brucei. This glycolysis model is extended to include pentose phosphate pathway (PPP), which is Model B (( BIOMD0000000514 ). Model B is further extended to include glycosomal ribokinase, leading to Model C ( BIOMD0000000510 ). Model D ( BIOMD0000000511 ) is again an extension of Model B, which includes an ATP:ADP antiporter. Model C-fruc ( BIOMD0000000515 ) and Model D-fruc ( BIOMD0000000516 ) are extensions of Model C and D, respectively, which includes fructose transporter and its subsequent utilizing reactions. This model correspond to Model A of the paper.
This model is described in the article:
Handling uncertainty in dynamic models: the pentose phosphate pathway in Trypanosoma brucei.
Kerkhoven EJ, Achcar F, Alibu VP, Burchmore RJ, Gilbert IH, Trybiło M, Driessen NN, Gilbert D, Breitling R, Bakker BM, Barrett MP.
PLoS Comput Biol. 2013 Dec;9(12):e1003371.
Abstract:
Dynamic models of metabolism can be useful in identifying potential drug targets, especially in unicellular organisms. A model of glycolysis in the causative agent of human African trypanosomiasis, Trypanosoma brucei, has already shown the utility of this approach. Here we add the pentose phosphate pathway (PPP) of T. brucei to the glycolytic model. The PPP is localized to both the cytosol and the glycosome and adding it to the glycolytic model without further adjustments leads to a draining of the essential bound-phosphate moiety within the glycosome. This phosphate "leak" must be resolved for the model to be a reasonable representation of parasite physiology. Two main types of theoretical solution to the problem could be identified: (i) including additional enzymatic reactions in the glycosome, or (ii) adding a mechanism to transfer bound phosphates between cytosol and glycosome. One example of the first type of solution would be the presence of a glycosomal ribokinase to regenerate ATP from ribose 5-phosphate and ADP. Experimental characterization of ribokinase in T. brucei showed that very low enzyme levels are sufficient for parasite survival, indicating that other mechanisms are required in controlling the phosphate leak. Examples of the second type would involve the presence of an ATP:ADP exchanger or recently described permeability pores in the glycosomal membrane, although the current absence of identified genes encoding such molecules impedes experimental testing by genetic manipulation. Confronted with this uncertainty, we present a modeling strategy that identifies robust predictions in the context of incomplete system characterization. We illustrate this strategy by exploring the mechanism underlying the essential function of one of the PPP enzymes, and validate it by confirming the model predictions experimentally.

Compartments: cytosol (size 5.4549) GO:0005829; glycosome (size 0.2451) GO:0020015; default (size 1) GO:0005623

Species
- _2PGA_c [cytosol]: initial 0.1; PubChem 59
- DHAP_c [cytosol]: initial 2.23133; CHEBI:57642
- ATP_g [glycosome]: initial 0.2405; CHEBI:15422
- DHAP_g [glycosome]: initial 8.48313; CHEBI:57642
- ADP_g [glycosome]: initial 1.519; CHEBI:16761
- Glc6P_g [glycosome]: initial 0.5; CHEBI:4170
- ADP_c [cytosol]: initial 1.3165; CHEBI:16761
- _3PGA_c [cytosol]: initial 0.1; CHEBI:17794
- Fru6P_g [glycosome]: initial 0.5; PubChem 444848
- Pi_g [glycosome]: initial 0; fixed; CHEBI:28874
- O2_c [default]: initial 1; fixed; CHEBI:15379
- Gly_e [default]: initial 0; fixed; CHEBI:17754
- ATP_c [cytosol]: initial 0.3417; CHEBI:15422
- _13BPGA_g [glycosome]: initial 0.5; PubChem 683
- Glc_c [cytosol]: initial 0.1; CHEBI:17234
- Glc_e [default]: initial 5; fixed; CHEBI:17234
- Glc_g [glycosome]: initial 0.1; CHEBI:17234
- Pyr_c [cytosol]: initial 10; CHEBI:15361
- Pyr_e [default]: initial 0; fixed; CHEBI:15361
- NAD_g [glycosome]: initial 2; CHEBI:13389
- Fru16BP_g [glycosome]: initial 10; CHEBI:40595
- GA3P_g [glycosome]: initial 2.5; CHEBI:17138
- CO2_c [cytosol]: initial 0; fixed; CHEBI:16526
- CO2_g [glycosome]: initial 0; fixed; CHEBI:16526
- Gly3P_c [cytosol]: initial 2.76867; CHEBI:14336
- Gly3P_g [glycosome]: initial 10.5169; CHEBI:14336
- PEP_c [cytosol]: initial 1; CHEBI:18021
- AMP_g [glycosome]: initial 4.2405; CHEBI:16027
- _3PGA_g [glycosome]: initial 0.1; CHEBI:17794
- AMP_c [cytosol]: initial 2.2418; CHEBI:16027
- NADH_g [glycosome]: initial 2; CHEBI:16908

Reactions
1. TPI_g: DHAP_g [glycosome] <=> GA3P_g [glycosome]
   modifiers: DHAP_g [glycosome], GA3P_g [glycosome]
   rate = v1sub1prod(TPI_g_Vmax, TPI_g_Keq, DHAP_g, TPI_g_KmDHAP, GA3P_g, TPI_g_KmGA3P)
   with TPI_g_Vmax = 999.3, TPI_g_Keq = 0.046, TPI_g_KmDHAP = 1.2, TPI_g_KmGA3P = 0.25
2. PYK_c: PEP_c [cytosol] + ADP_c [cytosol] <=> Pyr_c [cytosol] + ATP_c [cytosol]
   modifiers: ADP_c [cytosol], Pyr_c [cytosol], ATP_c [cytosol], PEP_c [cytosol]
   rate = PYK_c_Vmax * ADP_c * (1 - Pyr_c * ATP_c / (PYK_c_Keq * PEP_c * ADP_c)) * (PEP_c / (PYK_c_KmPEP * (1 + ADP_c / PYK_c_KiADP + ATP_c / PYK_c_KiATP)))^PYK_c_n / (PYK_c_KmADP * (1 + (PEP_c / (PYK_c_KmPEP * (1 + ADP_c / PYK_c_KiADP + ATP_c / PYK_c_KiATP)))^PYK_c_n + Pyr_c / PYK_c_KmPyr) * (1 + ADP_c / PYK_c_KmADP + ATP_c / PYK_c_KmATP))
   with PYK_c_Vmax = 1020, PYK_c_KmPEP = 0.34, PYK_c_KiATP = 0.57, PYK_c_KiADP = 0.64, PYK_c_n = 2.5, PYK_c_KmADP = 0.114, PYK_c_Keq = 10800, PYK_c_KmPyr = 50, PYK_c_KmATP = 15
3. PFK_g: ATP_g [glycosome] + Fru6P_g [glycosome] <=> Fru16BP_g [glycosome] + ADP_g [glycosome]
   modifiers: Fru6P_g [glycosome], ATP_g [glycosome], Fru16BP_g [glycosome], ADP_g [glycosome]
   rate = PFK_g_Vmax * PFK_g_Ki1 * Fru6P_g * ATP_g * (1 - Fru16BP_g * ADP_g / (PFK_g_Keq * Fru6P_g * ATP_g)) / (PFK_g_KmFru6P * PFK_g_KmATP * (Fru16BP_g + PFK_g_Ki1) * (PFK_g_KsATP / PFK_g_KmATP + Fru6P_g / PFK_g_KmFru6P + ATP_g / PFK_g_KmATP + ADP_g / PFK_g_KmADP + Fru16BP_g * ADP_g / (PFK_g_KmADP * PFK_g_Ki2) + Fru6P_g * ATP_g / (PFK_g_KmFru6P * PFK_g_KmATP)))
   with PFK_g_Vmax = 1708, PFK_g_Ki1 = 15.8, PFK_g_KmFru6P = 0.999, PFK_g_KmATP = 0.0648, PFK_g_Keq = 1035, PFK_g_KsATP = 0.0393, PFK_g_KmADP = 1, PFK_g_Ki2 = 10.7
4. GlcT_g: Glc_c [cytosol] <=> Glc_g [glycosome]
   modifiers: Glc_c [cytosol], Glc_g [glycosome]
   rate = mass_action_rev(GlcT_g_k1, Glc_c, GlcT_g_k2, Glc_g)
   with GlcT_g_k1 = 250000, GlcT_g_k2 = 250000
5. PGAM_c: _3PGA_c [cytosol] <=> _2PGA_c [cytosol]
   modifiers: _3PGA_c [cytosol], _2PGA_c [cytosol]
   rate = v1sub1prod(PGAM_c_Vmax, PGAM_c_Keq, _3PGA_c, PGAM_c_Km3PGA, _2PGA_c, PGAM_c_Km2PGA)
   with PGAM_c_Vmax = 225, PGAM_c_Keq = 0.17, PGAM_c_Km3PGA = 0.15, PGAM_c_Km2PGA = 0.16
6. PyrT_c: Pyr_c [cytosol] => Pyr_e [default]
   modifiers: Pyr_c [cytosol]
   rate = v1sub(PyrT_c_Vmax, Pyr_c, PyrT_c_KmPyr)
   with PyrT_c_Vmax = 230, PyrT_c_KmPyr = 1.96
7. GlcT_c: Glc_e [default] <=> Glc_c [cytosol]
   modifiers: Glc_e [default], Glc_c [cytosol]
   rate = GlcT_c_Vmax * (Glc_e - Glc_c) / (GlcT_c_KmGlc + Glc_e + Glc_c + GlcT_c_alpha * Glc_e * Glc_c / GlcT_c_KmGlc)
   with GlcT_c_Vmax = 111.7, GlcT_c_KmGlc = 1, GlcT_c_alpha = 0.75
8. ALD_g: Fru16BP_g [glycosome] <=> GA3P_g [glycosome] + DHAP_g [glycosome]
   modifiers: ATP_g [glycosome] (lowers the rate), ADP_g [glycosome] (lowers the rate), AMP_g [glycosome] (lowers the rate), Fru16BP_g [glycosome], GA3P_g [glycosome], DHAP_g [glycosome]
   rate = ALD_g_Vmax * Fru16BP_g * (1 - GA3P_g * DHAP_g / (Fru16BP_g * ALD_g_Keq)) / (ALD_g_KmFru16BP * (1 + ATP_g / ALD_g_KiATP + ADP_g / ALD_g_KiADP + AMP_g / ALD_g_KiAMP) * (1 + GA3P_g / ALD_g_KmGA3P + DHAP_g / ALD_g_KmDHAP + Fru16BP_g / (ALD_g_KmFru16BP * (1 + ATP_g / ALD_g_KiATP + ADP_g / ALD_g_KiADP + AMP_g / ALD_g_KiAMP)) + GA3P_g * DHAP_g / (ALD_g_KmGA3P * ALD_g_KmDHAP) + Fru16BP_g * GA3P_g / (ALD_g_KmFru16BP * ALD_g_KiGA3P * (1 + ATP_g / ALD_g_KiATP + ADP_g / ALD_g_KiADP + AMP_g / ALD_g_KiAMP))))
   with ALD_g_Vmax = 560, ALD_g_KmFru16BP = 0.009, ALD_g_KiATP = 0.68, ALD_g_KiADP = 1.51, ALD_g_KiAMP = 3.65, ALD_g_Keq = 0.084, ALD_g_KmGA3P = 0.067, ALD_g_KmDHAP = 0.015, ALD_g_KiGA3P = 0.098
9. ENO_c: _2PGA_c [cytosol] <=> PEP_c [cytosol]
   modifiers: _2PGA_c [cytosol], PEP_c [cytosol]
   rate = v1sub1prod(ENO_c_Vmax, ENO_c_Keq, _2PGA_c, ENO_c_Km2PGA, PEP_c, ENO_c_KmPEP)
   with ENO_c_Vmax = 598, ENO_c_Keq = 4.17, ENO_c_Km2PGA = 0.054, ENO_c_KmPEP = 0.24
10. HXK_g: ATP_g [glycosome] + Glc_g [glycosome] <=> Glc6P_g [glycosome] + ADP_g [glycosome]
   modifiers: Glc_g [glycosome], ATP_g [glycosome], Glc6P_g [glycosome], ADP_g [glycosome]
   rate = v2sub2prod(HXK_g_Vmax, HXK_g_Keq, Glc_g, HXK_g_KmGlc, ATP_g, HXK_g_KmATP, Glc6P_g, HXK_g_KmGlc6P, ADP_g, HXK_g_KmADP)
   with HXK_g_Vmax = 1774.68, HXK_g_Keq = 759, HXK_g_KmGlc = 0.1, HXK_g_KmATP = 0.116, HXK_g_KmGlc6P = 12, HXK_g_KmADP = 0.126
11. _3PGAT_g: _3PGA_g [glycosome] <=> _3PGA_c [cytosol]
   modifiers: _3PGA_g [glycosome], _3PGA_c [cytosol]
   rate = mass_action_rev(_3PGAT_g_k, _3PGA_g, _3PGAT_g_k, _3PGA_c)
   with _3PGAT_g_k = 250
12. PGK_g: _13BPGA_g [glycosome] + ADP_g [glycosome] <=> _3PGA_g [glycosome] + ATP_g [glycosome]
   modifiers: _13BPGA_g [glycosome], ADP_g [glycosome], _3PGA_g [glycosome], ATP_g [glycosome]
   rate = v2sub2prod(PGK_g_Vmax, PGK_g_Keq, _13BPGA_g, PGK_g_Km13BPGA, ADP_g, PGK_g_KmADP, _3PGA_g, PGK_g_Km3PGA, ATP_g, PGK_g_KmATP)
   with PGK_g_Vmax = 2862, PGK_g_Keq = 3377, PGK_g_Km13BPGA = 0.003, PGK_g_KmADP = 0.1, PGK_g_Km3PGA = 1.62, PGK_g_KmATP = 0.29
13. G3PDH_g: NADH_g [glycosome] + DHAP_g [glycosome] <=> Gly3P_g [glycosome] + NAD_g [glycosome]
   modifiers: DHAP_g [glycosome], NADH_g [glycosome], Gly3P_g [glycosome], NAD_g [glycosome]
   rate = v2sub2prod(G3PDH_g_Vmax, G3PDH_g_Keq, DHAP_g, G3PDH_g_KmDHAP, NADH_g, G3PDH_g_KmNADH, Gly3P_g, G3PDH_g_KmGly3P, NAD_g, G3PDH_g_KmNAD)
   with G3PDH_g_Vmax = 465, G3PDH_g_Keq = 17085, G3PDH_g_KmDHAP = 0.1, G3PDH_g_KmNADH = 0.01, G3PDH_g_KmGly3P = 2, G3PDH_g_KmNAD = 0.4
14. GPO_c: Gly3P_c [cytosol] => DHAP_c [cytosol]
   modifiers: Gly3P_c [cytosol]
   rate = v1sub(GPO_c_Vmax, Gly3P_c, GPO_c_KmGly3P)
   with GPO_c_Vmax = 368, GPO_c_KmGly3P = 1.7
15. ATPu_c: ATP_c [cytosol] => ADP_c [cytosol]
   modifiers: ATP_c [cytosol], ADP_c [cytosol]
   rate = ATPu_c_k * ATP_c / ADP_c
   with ATPu_c_k = 50
16. GK_g: Gly3P_g [glycosome] + ADP_g [glycosome] <=> Gly_e [default] + ATP_g [glycosome]
   modifiers: Gly3P_g [glycosome], ADP_g [glycosome], Gly_e [default], ATP_g [glycosome]
   rate = v2sub2prod(GK_g_Vmax, GK_g_Keq, Gly3P_g, GK_g_KmGly3P, ADP_g, GK_g_KmADP, Gly_e, GK_g_KmGly, ATP_g, GK_g_KmATP)
   with GK_g_Vmax = 200, GK_g_Keq = 0.000837, GK_g_KmGly3P = 3.83, GK_g_KmADP = 0.56, GK_g_KmGly = 0.44, GK_g_KmATP = 0.24
17. AK_c: 2 ADP_c [cytosol] <=> AMP_c [cytosol] + ATP_c [cytosol]
   modifiers: ADP_c [cytosol], AMP_c [cytosol], ATP_c [cytosol]
   rate = vAK(ADP_c, AMP_c, ATP_c, AK_c_k1, AK_c_k2)
   with AK_c_k1 = 480, AK_c_k2 = 1000
18. PGI_g: Glc6P_g [glycosome] <=> Fru6P_g [glycosome]
   modifiers: Glc6P_g [glycosome], Fru6P_g [glycosome]
   rate = PGI_g_Vmax * Glc6P_g * (1 - Fru6P_g / (PGI_g_Keq * Glc6P_g)) / (PGI_g_KmGlc6P * (1 + Glc6P_g / PGI_g_KmGlc6P + Fru6P_g / PGI_g_KmFru6P + _6PG_g / PGI_g_Ki6PG))
   with PGI_g_Vmax = 1305, PGI_g_KmGlc6P = 0.4, PGI_g_Keq = 0.457, PGI_g_KmFru6P = 0.12, _6PG_g = 0.0841958, PGI_g_Ki6PG = 0.14
19. GAPDH_g: GA3P_g [glycosome] + NAD_g [glycosome] + Pi_g [glycosome] <=> NADH_g [glycosome] + _13BPGA_g [glycosome]
   modifiers: GA3P_g [glycosome], NAD_g [glycosome], _13BPGA_g [glycosome], NADH_g [glycosome]
   rate = v2sub2prod(GAPDH_g_Vmax, GAPDH_g_Keq, GA3P_g, GAPDH_g_KmGA3P, NAD_g, GAPDH_g_KmNAD, _13BPGA_g, GAPDH_g_Km13BPGA, NADH_g, GAPDH_g_KmNADH)
   with GAPDH_g_Vmax = 720.9, GAPDH_g_Keq = 0.066, GAPDH_g_KmGA3P = 0.15, GAPDH_g_KmNAD = 0.45, GAPDH_g_Km13BPGA = 0.1, GAPDH_g_KmNADH = 0.02
20. AK_g: 2 ADP_g [glycosome] <=> AMP_g [glycosome] + ATP_g [glycosome]
   modifiers: ADP_g [glycosome], AMP_g [glycosome], ATP_g [glycosome]
   rate = vAK(ADP_g, AMP_g, ATP_g, AK_g_k1, AK_g_k2)
   with AK_g_k1 = 480, AK_g_k2 = 1000
21. GDA_g: Gly3P_g [glycosome] + DHAP_c [cytosol] <=> Gly3P_c [cytosol] + DHAP_g [glycosome]
   modifiers: Gly3P_g [glycosome], DHAP_c [cytosol], Gly3P_c [cytosol], DHAP_g [glycosome]
   rate = Gly3P_g * GDA_g_k * DHAP_c - Gly3P_c * GDA_g_k * DHAP_g
   with GDA_g_k = 600

Functions
- vAK(ADP, AMP, ATP, k1, k2) = k1 * ADP^2 - AMP * ATP * k2
- v2sub2prod(Vfmax, Keq, S1, Ks1, S2, Ks2, P1, Kp1, P2, Kp2) = Vfmax * S1 * S2 * (1 - P1 * P2 / (Keq * S1 * S2)) / (Ks1 * Ks2 * (1 + S1 / Ks1 + P1 / Kp1) * (1 + S2 / Ks2 + P2 / Kp2))
- v1sub(Vfmax, S, Ks) = Vfmax * S / (Ks * (1 + S / Ks))
- v2sub2prod_compinhib(Vfmax, Keq, S1, Ks1, S2, Ks2, P1, Kp1, P2, Kp2, I1, Ki1, I2, Ki2) = Vfmax * S1 * S2 * (1 - P1 * P2 / (Keq * S1 * S2)) / (Ks1 * Ks2 * (1 + S1 / Ks1 + P1 / Kp1) * (1 + S2 / Ks2 + P2 / Kp2 + I1 / Ki1 + I2 / Ki2))
- mass_action_rev(k1, S, k2, P) = k1 * S - k2 * P
- v1sub1prod(Vfmax, Keq, S, Ks, P, Kp) = Vfmax * S * (1 - P / (Keq * S)) / (Ks * (1 + S / Ks + P / Kp))
- mass_action_irrev(k, S) = k * S